XRCC5: pathway-derived functional interactions
Reactome functional interaction network. Organism: Homo sapiens.

XRCC5 acts on [activation] IRF3, TBK1.
XRCC5 acts on and is inhibited (-) by [activation, inhibition] NLRC3, TREX1.
XRCC5 is acted on by [activation] TNKS.
XRCC5 is acted on by [expression control] CEBPB.
XRCC5 is functionally linked, without direction, to [same complex, shared input] APLF, APTX, BARD1, DCLRE1C, DNTT, LIG4, NHEJ1, PNKP, POLL, POLM, PRKDC, TERT, TP53, XRCC4, XRCC6.
XRCC5 is functionally linked, without direction, to [same reaction, shared input] MRE11.
XRCC5 is functionally linked, without direction, to [same reaction] AR, DDX41, IFI16, STING1.
XRCC5 is functionally linked, without direction, to [shared input] ATM, BANF1, H2AX, H3-4, H4C1, HERC2, HMGA1, KAT5, MDC1, NBN, NSD2, PAXIP1, PIAS4, PSIP1, RAD50, RIF1, RNF168, RNF8, TP53BP1, UBE2N, UBE2V2.